Organism: Saccharomyces cerevisiae S288C
Source: Saccharomyces Genome Database

Activated targets (2):
- LPD1 (YFL018C), dihydrolipoyl dehydrogenase: Northern assay, carbon catabolite activation of transcription; carbon catabolite activation of transcription
- COX6 (YHR051W), cytochrome c oxidase subunit VI: Northern assay

Targets with no stated sign (1):
- CYC1 (YJR048W), cytochrome c isoform 1

Regulator: HAP2
Regulator gene: YGL237C, transcription activator HAP2
